GW1843
KEGG compound C11374
Also called: 1843U89

## Properties
- Formula: C27H24N4O6
- Exact mass: 500.1696
- Mol weight: 500.5027

## Pathways
- Antifolate resistance (map01523)

## Cross-references
- CAS: 139987-54-5
- PubChem: 13548
- PDB-CCD: F89[PDBj]
- NIKKAJI: J525.129J
